Type: synthetic organic

Targets:
1. 5-HT6 receptor [Htr6] (agonist, full agonist; pKi 6.5; rat; PMID 10327430)
2. 5-HT7 receptor [Htr7] (agonist, full agonist; pKi 6.7; rat; PMID 10327430)

Ligand: DM-1451